abieta-8,11,13-triene,[reduced NADPH---hemoprotein reductase]:oxygen 12-oxidoreductase (ferruginol-forming)
KEGG reaction R12652

[Equation]
Abieta-8,11,13-triene + [Reduced NADPH---hemoprotein reductase] + Oxygen <=> Ferruginol + [Oxidized NADPH---hemoprotein reductase] + H2O

[Compounds]
  H2O (C00001, H2O)
  Oxygen (C00007, O2)
  [Reduced NADPH---hemoprotein reductase] (C03024)
  [Oxidized NADPH---hemoprotein reductase] (C03161)
  Ferruginol (C09092, C20H30O)
  Abieta-8,11,13-triene (C21425, C20H30)

[Pathways]
  Diterpenoid biosynthesis (map00904)
  Biosynthesis of secondary metabolites (map01110)

[Enzymes]
  ferruginol synthase (EC 1.14.14.175)

[Orthologs]
  ferruginol synthase (CYP76AH1, K20513)
  ferruginol synthase / ferruginol monooxygenase (CYP76AH24, K22636)
